paenithipeptin biosynthetic gene cluster from Paenibacillus thiaminolyticus (MIBiG BGC0002701)

Organism: Paenibacillus thiaminolyticus (NCBI taxon 49283)
Biosynthetic class: ribosomal, RiPP
Locus: NZ_NDGK01000036.1, positions 563667-573643. Evidence linking the locus to the compound: Heterologous expression; Enzymatic assays; Knock-out studies
Annotation: completeness unknown, quality questionable.

Compounds
- paenithipeptin

Genes, in cluster order
- B7751_RS20850 (WP_087443883.1): ABC transporter ATP-binding protein. predicted role: transport
- B7751_RS20855 (WP_087443884.1): class I SAM-dependent methyltransferase. predicted role: biosynthetic, additional; EC 2.1.1.-
- B7751_RS30335 (WP_187144228.1): class III lanthipeptide
- B7751_RS30340 (WP_187144229.1): class III lanthipeptide
- B7751_RS30345 (WP_187144229.1): class III lanthipeptide
- B7751_RS30110 (WP_167386828.1): class III lanthipeptide
- B7751_RS30115 (WP_164776404.1): class III lanthipeptide
- B7751_RS30120 (WP_164776402.1): class III lanthipeptide
- lanKC (B7751_RS20860, WP_164776400.1): class III lanthionine synthetase LanKC. predicted role: biosynthetic; domains micKC, Pkinase, LANC_like
- B7751_RS20865 (WP_087443886.1): pitrilysin family protein. predicted role: biosynthetic, additional; domains Peptidase_M16, Peptidase_M16_C
- B7751_RS20870 (WP_087443887.1): pitrilysin family protein. predicted role: biosynthetic, additional; domains Peptidase_M16_C

References: PMID 35347143